SF3A2: innate immunity interactions
Curated in InnateDB. Organism: Homo sapiens.

- ISG15 interacts with SF3A2 (physical association). affinity chromatography technology, PMID 16009940; unspecified method, epithelial cell, cervical cancer cell line, PMID 16009940